MIDEAS (chromosome 14 open reading frame 43)
Signalling relations curated in SPIKE. Organism: Homo sapiens.

- Interacts with: MAPK14 (Y2H) [PMID 20936779]